Reaction: L-Alanyl-tRNA(Ala) + UDP-N-acetylmuramoyl-L-alanyl-D-glutamyl-L-lysyl-D-alanyl-D-alanine <-> tRNA(Ala) + UDP-N-acetylmuramoyl-L-alanyl-D-glutamyl-N6-(L-alanyl)-L-lysyl-D-alanyl-D-alanine (SABIO-RK)
MetaNetX Reaction: MNXR131093

Lactobacillus viridescens: UDP-N-acetylmuramoylpentapeptide-lysine N6-alanyltransferase (EC 2.3.2.10), femX (Q9EY50). Source: Kinetic and mechanistic characterization of recombinant Lactobacillus viridescens FemX (UDP-N-acetylmuramoyl pentapeptide-lysine N6-alanyltransferase) (PMID 12679335).
  - UDP-N-acetylmuramoyl-L-alanyl-D-glutamyl-L-lysyl-D-alanyl-D-alanine + L-Alanyl-tRNA(Ala) => UDP-N-acetylmuramoyl-L-alanyl-D-glutamyl-N6-(L-alanyl)-L-lysyl-D-alanyl-D-alanine + tRNA(Ala)
  - L-Alanyl-tRNA(Ala) + UDP-N-acetylmuramoyl-L-alanyl-D-glutamyl-L-lysyl-D-alanyl-D-alanine => tRNA(Ala) + UDP-N-acetylmuramoyl-L-alanyl-D-glutamyl-N6-(L-alanyl)-L-lysyl-D-alanyl-D-alanine; inhibited by L-Seryl-tRNA; rate law Uncompetitive inhibition; recombinant; pH 7.5, 25 °C; concentration(unknown compound) 0.001 to 0.0025 mg/ml, Km(UDP-N-acetylmuramoyl-L-alanyl-D-glutamyl-L-lysyl-D-alanyl-D-alanine) 4.2e-05 ± 2.5e-06 M, kcat 11 ± 0.4 s^-1, concentration(UDP-N-acetylmuramoyl-L-alanyl-D-glutamyl-L-lysyl-D-alanyl-D-alanine) 1e-05 to 0.00015 M, Ki(L-Seryl-tRNA) 0.000248 ± 3.3e-05 M, concentration(L-Alanyl-tRNA(Ala)) 7.5e-05 M
  - L-Alanyl-tRNA(Ala) + UDP-N-acetylmuramoyl-L-alanyl-D-glutamyl-L-lysyl-D-alanyl-D-alanine => tRNA(Ala) + UDP-N-acetylmuramoyl-L-alanyl-D-glutamyl-N6-(L-alanyl)-L-lysyl-D-alanyl-D-alanine; rate law Noncompetitive product inhibition; recombinant; pH 7.5, 25 °C; concentration(unknown compound) 0.001 to 0.0025 mg/ml, kcat 11 ± 0.4 s^-1, Ki(UDP-N-acetylmuramoyl-L-alanyl-D-glutamyl-N6-(L-alanyl)-L-lysyl-D-alanyl-D-alanine) 0.000291 ± 4.8e-05 M, concentration(UDP-N-acetylmuramoyl-L-alanyl-D-glutamyl-L-lysyl-D-alanyl-D-alanine) 0.0002 M, concentration(UDP-N-acetylmuramoyl-L-alanyl-D-glutamyl-N6-(L-alanyl)-L-lysyl-D-alanyl-D-alanine) 0 to 0.0003 M, Km(L-Alanyl-tRNA(Ala)) 1.5e-05 ± 1e-06 M, concentration(L-Alanyl-tRNA(Ala)) 5e-06 to 8e-05 M, Ki(UDP-N-acetylmuramoyl-L-alanyl-D-glutamyl-N6-(L-alanyl)-L-lysyl-D-alanyl-D-alanine) 0.000157 ± 1.6e-05 M
  - L-Alanyl-tRNA(Ala) + UDP-N-acetylmuramoyl-L-alanyl-D-glutamyl-L-lysyl-D-alanyl-D-alanine => tRNA(Ala) + UDP-N-acetylmuramoyl-L-alanyl-D-glutamyl-N6-(L-alanyl)-L-lysyl-D-alanyl-D-alanine; rate law Competitive product inhibition; recombinant; pH 7.5, 25 °C; concentration(unknown compound) 0.001 to 0.0025 mg/ml, Ki(UDP-N-acetylmuramoyl-L-alanyl-D-glutamyl-N6-(L-alanyl)-L-lysyl-D-alanyl-D-alanine) 4.8e-05 ± 4.5e-06 M, concentration(UDP-N-acetylmuramoyl-L-alanyl-D-glutamyl-L-lysyl-D-alanyl-D-alanine) 1e-05 to 0.00015 M, kcat 11 ± 0.4 s^-1, Km(UDP-N-acetylmuramoyl-L-alanyl-D-glutamyl-L-lysyl-D-alanyl-D-alanine) 4.2e-05 ± 2.5e-06 M, concentration(UDP-N-acetylmuramoyl-L-alanyl-D-glutamyl-N6-(L-alanyl)-L-lysyl-D-alanyl-D-alanine) 0 to 0.00035 M, concentration(L-Alanyl-tRNA(Ala)) 7.5e-05 M
  - L-Alanyl-tRNA(Ala) + UDP-N-acetylmuramoyl-L-alanyl-D-glutamyl-L-lysyl-D-alanyl-D-alanine => UDP-N-acetylmuramoyl-L-alanyl-D-glutamyl-N6-(L-alanyl)-L-lysyl-D-alanyl-D-alanine + tRNA(Ala); rate law Michaelis-Menten; recombinant; pH 7.5, 25 °C; concentration(L-Alanyl-tRNA(Ala)) 7.5e-05 M, kcat 11 ± 0.4 s^-1, Km(UDP-N-acetylmuramoyl-L-alanyl-D-glutamyl-L-lysyl-D-alanyl-D-alanine) 4.2e-05 ± 2.5e-06 M, concentration(unknown compound) 0.001 to 0.0025 mg/ml, concentration(UDP-N-acetylmuramoyl-L-alanyl-D-glutamyl-L-lysyl-D-alanyl-D-alanine) 1e-05 to 0.00015 M
  - L-Alanyl-tRNA(Ala) + UDP-N-acetylmuramoyl-L-alanyl-D-glutamyl-L-lysyl-D-alanyl-D-alanine => tRNA(Ala) + UDP-N-acetylmuramoyl-L-alanyl-D-glutamyl-N6-(L-alanyl)-L-lysyl-D-alanyl-D-alanine; rate law Michaelis-Menten; recombinant; pH 7.5, 25 °C; concentration(UDP-N-acetylmuramoyl-L-alanyl-D-glutamyl-L-lysyl-D-alanyl-D-alanine) 0.0002 M, concentration(L-Alanyl-tRNA(Ala)) 5e-06 to 8e-05 M, kcat 11 ± 0.4 s^-1, concentration(unknown compound) 0.001 to 0.0025 mg/ml, Km(L-Alanyl-tRNA(Ala)) 1.5e-05 ± 1e-06 M
  - UDP-N-acetylmuramoyl-L-alanyl-D-glutamyl-L-lysyl-D-alanyl-D-alanine + L-Alanyl-tRNA(Ala) => UDP-N-acetylmuramoyl-L-alanyl-D-glutamyl-N6-(L-alanyl)-L-lysyl-D-alanyl-D-alanine + tRNA(Ala); rate law Ordered Bi Bi; recombinant; pH 7.5, 25 °C; concentration(L-Alanyl-tRNA(Ala)) 5e-06 to 8e-05 M, Km(L-Alanyl-tRNA(Ala)) 1.5e-05 ± 1e-06 M, concentration(UDP-N-acetylmuramoyl-L-alanyl-D-glutamyl-L-lysyl-D-alanyl-D-alanine) 1e-05 to 0.00015 M, Km(UDP-N-acetylmuramoyl-L-alanyl-D-glutamyl-L-lysyl-D-alanyl-D-alanine) 4.2e-05 ± 2.5e-06 M, kcat 11 ± 0.4 s^-1, concentration(unknown compound) 0.001 to 0.0025 mg/ml